Increase, Inflammation (corneal cells) leads to Increase, Regenerative cell proliferation (corneal cells)
Key event relationship 778, AOP-Wiki
Upstream event: Increase, Inflammation (corneal cells)
Downstream event: Increase, Regenerative cell proliferation (corneal cells)

Part of:
- HPPD inhibition leading to corneal papillomas and carcinomas (in rat) (AOP 114)